Candidate Homo sapiens genes, from OCR of the figure and alias matching: AR, FASN, ACACA, ACLY
Candidate Mus musculus genes, from OCR of the figure and alias matching: Ar, Fasn, Acaca, Acly

Caption: Several metabolic pathways are influenced by AR, leading to a metabolic switch observed in prostate cancer. AR can increase the uptake of glucose and glutamine. Further, AR can modulate the subsequent metabolism of nutrients. For example, AR regulates glucose flux through glycolysis, the TCA cycle, the pentose phosphate pathway and the hexosamine biosynthetic pathway. AR also increases de novo lipogenesis (through controlling expression of SCAP (SREBP cleavage protein)), fatty acid uptake and lipid storage. Elevated polyamines have also been demonstrated to promote cancer. Accordingly, AR directly regulates ornithine decarboxylase (ODC), a key step in polyamine synthesis. AR androgen receptor; ACLY ATP citrate lyase; ACACA acetyl-CoA carboxylase alpha; FASN fatty acid synthase; ODC ornithine decarboxylase; TCA tricarboxylic acid cycle
Paper: Delineation of the androgen-regulated signaling pathways in prostate cancer facilitates the development of novel therapeutic approaches. Dominik Awad, et al. Curr Opin Pharmacol. 2018 Aug;41:1-11. PMC6108937, F3
Pathway figure: Androgen receptor signaling R promotes diverse metabolic processes
